# Mur regulon

Organism: Rhodopseudomonas palustris CGA009
Source: RegPrecise 3
Regulator type: Transcription factor
Regulation mode: repressor
Size: 2 genes in 2 operons
Method: comparative genomics reconstruction; positions are relative to the first gene's start codon

Regulated operons:
- mntH. Site: ATTGCAAATGACTTGCAAG at -47 (score 5.8). Genes: mntH (RPA2706): Manganese transport protein MntH.
- irr1. Site: GTTGCGAAGCGCTTGCACC at -85 (score 4.3). Genes: irr1 (RPA0424): Iron-responsive regulator Irr paralog.

Biological process: Manganese homeostasis
Effector: Iron ion, (Fe2+)
Regulator family: FUR
Regulator locus tag: RPA0450
Regulog: Mur - Rhizobiales
